1-nonadecanoyl-2-(9Z-octadecenoyl)-sn-glycero-3-phosphocholine (cpd39427) in ModelSEED biochemistry

formula C45H88NO8P, charge 0; SMILES CCCCCCCC/C=C\CCCCCCCC(=O)O[C@H](COC(=O)CCCCCCCCCCCCCCCCCC)COP(=O)([O-])OCC[N+](C)(C)C; InChIKey WMCPHMOQTITNBG-KXTYCBLYSA-N

Synonyms: 1-nonadecanoyl-2-oleoyl-sn-phosphatidylcholine betaine; PC(19:0/18:1(9Z))

ChEBI 172373

Formed in:
- 1-18:0-2-18:1-phosphatidylcholine + 1-nonadecanoyl-sn-glycero-3-phosphocholine <=> 1-18:0-lysoPC + 1-nonadecanoyl-2-(9Z-octadecenoyl)-sn-glycero-3-phosphocholine (rxn56331)
- 1-nonadecanoyl-sn-glycero-3-phosphocholine + 1-(9Z)-octadecenoyl-2-octadecanoyl-sn-glycero-3-phosphocholine <=> 1-nonadecanoyl-2-(9Z-octadecenoyl)-sn-glycero-3-phosphocholine + 2-octadecanoyl-sn-glycero-3-phosphocholine (rxn56332)
- 1,2-di-(9Z-octadecenoyl)-sn-glycero-3-phospho-(1'-sn-glycerol) + 1-nonadecanoyl-sn-glycero-3-phosphocholine <=> 1-(9Z-octadecenoyl)-sn-glycero-3-phospho-(1'-sn-glycerol) + 1-nonadecanoyl-2-(9Z-octadecenoyl)-sn-glycero-3-phosphocholine (rxn56334)
- 1-nonadecanoyl-sn-glycero-3-phosphocholine + 1',3'-bis[1,2-di-(9Z-octadecenoyl)-sn-glycero-3-phospho]-glycerol <=> 1-nonadecanoyl-2-(9Z-octadecenoyl)-sn-glycero-3-phosphocholine + 1'-[1,2-di-(9Z-octadecenoyl)-sn-glycero-3-phospho]-3'-[1-(9Z-octadecenoyl)-sn-glycero-3-phospho]-glycerol (rxn56335)